Reactions and enzymes of one metabolic pathway
- thioglucosidase (EC 3.2.1.147) [Arabidopsis thaliana TGG4, TGG5, TGG6, TGG2, TGG1, TGG3]: alkenyl-glucosinolate + H2O = N-(sulfonatooxy)alkenimidothioate with a terminal double bond + D-glucopyranose
   note: natural substrates, generic, protein
   ids: MetaCyc RXN-18216
- thioglucosidase (EC 3.2.1.147) [Arabidopsis thaliana TGG4, TGG5, TGG6, TGG2, TGG1, TGG3]: aliphatic glucosinolate + H2O = N-(sulfonatooxy)alkanimidothioate + D-glucopyranose
   note: natural substrates, generic
   ids: MetaCyc RXN-18217
- thioglucosidase (EC 3.2.1.147) [Arabidopsis thaliana TGG4, TGG5, TGG6, TGG2, TGG1, TGG3]: glucosinolate + H2O = N-(sulfonatooxy)alkanimidothioate + D-glucopyranose
   note: natural substrates, generic
   ids: MetaCyc RXN-8134
-  (EC 4.8.1.f): N-(sulfonatooxy)alkenimidothioate with a terminal double bond = epithionitrile + sulfate + H+
   note: An epithionitrile is formed when the R group of the substrate thiohydroximate-O-sulfate has a terminal alkene group. Otherwise, a simple nitrile is produced.; natural substrates, generic, protein
   ids: MetaCyc RXN-8137
- no enzyme assigned: N-(sulfonatooxy)alkanimidothioate = isothiocyanate + sulfate + H+
   note: natural substrates, generic
   ids: MetaCyc RXN-8135
-  (EC 4.8.1.e): N-(sulfonatooxy)alkanimidothioate = nitrile + sulfate + sulfur(0) + H+
   note: natural substrates, generic
   ids: MetaCyc RXN-8136
Gene names in square brackets are Swiss-Prot proteins with that EC number.

Pathway: glucosinolate activation (MetaCyc pathway; reactions matched in BKMS-react)